Ortholog: voltage-dependent calcium channel beta-4
KEGG ortholog K04865
Symbol: CACNB4

[Pathways]
MAPK signaling pathway (map04010)
Cardiac muscle contraction (map04260)
Adrenergic signaling in cardiomyocytes (map04261)
Oxytocin signaling pathway (map04921)
Hypertrophic cardiomyopathy (map05410)
Arrhythmogenic right ventricular cardiomyopathy (map05412)
Dilated cardiomyopathy (map05414)

[Diseases]
Episodic ataxias (H00749)
Idiopathic generalized epilepsies (H00808)
Juvenile myoclonic epilepsy (H02217)

[Functional classification]
KEGG Orthology (KO) > Brite Hierarchies > Protein families: signaling and cellular processes > Ion channels
Ion channels > Voltage-gated cation channels > Calcium channel, voltage-gated (Cav)

[Genes in model organisms]
Homo sapiens (human): CACNB4
Mus musculus (house mouse): Cacnb4
Rattus norvegicus (rat): Cacnb4
Danio rerio (zebrafish): cacnb4a, cacnb4b

[Cross-references]
GO: 0005245
TC: 8.A.22.1.4

[References]
Tadmouri A et al. Cacnb4 directly couples electrical activity to gene expression, a process defective in juvenile epilepsy. EMBO J 31:3730-44 (2012) doi:10.1038/emboj.2012.226
